Source: MetaCyc pathway diagram

Processes:
1. 3-methyl-2-oxobutanoate + glu <=> 2-oxoglutarate + val
   catalysed by: branched-chain amino acid aminotransferase; branched chain amino acid transaminase (inhibited by 3-methyl-2-oxobutanoate, (S)-3-methyl-2-oxopentanoate, 4-methyl-2-oxopentanoate); IlvE
2. val + pyruvate <=> ala + 3-methyl-2-oxobutanoate
   catalysed by: AvtA (needs or is activated by PLP) (inhibited by 3-chloro-L-alanine)
3. ala <=> D-ala
   catalysed by: alanine racemase (needs or is activated by PLP) (inhibited by phenylhydrazine, hydroxylamine); VanT; DadX (needs or is activated by PLP) (inhibited by glycyl-glycine, D-cycloserine, gly, L-cycloserine, 2-chloro-L-alanine); Alr (needs or is activated by PLP) (inhibited by D-cycloserine)

This is the pathway L-alanine biosynthesis I

Identifier: ALANINE-VALINESYN-PWY
